Drug: Selegiline (USAN/INN)
KEGG drug D03731
Also called: Emsam (TN)

[Properties]
* Formula: C13H17N
* Exact mass: 187.1361
* Mol weight: 187.28

[Efficacy]
* Antidepressant, Antiparkinsonian, Monoamine oxidase B (MAO-B) inhibitor

[Diseases]
* Major depressive disorder

[Targets]
* MAOB

[Pathways of the targets]
* Serotonergic synapse (hsa04726)
* Dopaminergic synapse (hsa04728)

[Metabolism]
* Enzyme: CYP2B6, CYP2D6, CYP3A4; CYP2A6

[Class]
* Neuropsychiatric agent
* DG01568  MAO inhibitor
* DG01512  Monoamine oxidase B inhibitor
* DG01967  Antiparkinson agent
* Metabolizing enzyme substrate
* DG01638  CYP2A6 substrate
* DG02919  CYP2B6 substrate
* DG01644  CYP2D6 substrate
* DG01633  CYP3A/CYP3A4 substrate
* DG02913  CYP3A4 substrate

[Classification]
* Anatomical Therapeutic Chemical (ATC) classification > N NERVOUS SYSTEM > N04 ANTI-PARKINSON DRUGS > N04B DOPAMINERGIC AGENTS > N04BD Monoamine oxidase B inhibitors > N04BD01 Selegiline
* USP drug classification > Antidepressants > Monoamine Oxidase Inhibitors > Selegiline
* Drug groups > Neuropsychiatric agent > DG01568  MAO inhibitor > DG01512  Monoamine oxidase B inhibitor > DG00864  Selegiline
* Drug groups > Neuropsychiatric agent > DG01967  Antiparkinson agent > DG00864  Selegiline
* Drug groups > Metabolizing enzyme substrate > DG01638  CYP2A6 substrate > DG00864  Selegiline
* Drug groups > Metabolizing enzyme substrate > DG02919  CYP2B6 substrate > DG00864  Selegiline
* Drug groups > Metabolizing enzyme substrate > DG01644  CYP2D6 substrate > DG00864  Selegiline
* Drug groups > Metabolizing enzyme substrate > DG01633  CYP3A/CYP3A4 substrate > DG02913  CYP3A4 substrate > DG00864  Selegiline
* Drug classes > Neuropsychiatric agent > DG01967  Antiparkinson agent
* Target-based classification of drugs > Enzymes > Oxidoreductases (EC1) > Amine oxidases > MAOB
* Drug metabolizing enzymes and transporters [br08309.html] > Drug metabolizing enzymes
* Narcotics and psychotropics in Japan [br08308.html] > Stimulants by Control Act Article 2 Appended Table and Cabinet Order

[Comment]
* Antiparkinsonian in combination with levodopa/carbidopa
* Same as: C07245
* ATC code: N04BD01
* Chemical structure group: DG00864
* Product (DG00864): D03731<US> D00785<JP/US>

[Cross-references]
* CAS: 14611-51-9
* PubChem: 17397820
* ChEBI: 9086
* LigandBox: D03731
* NIKKAJI: J34.132K
